Reaction: NAD+ + H2O + Furfural <-> NADH + H+ + 2-Furoate (SABIO-RK)

Saccharomyces cerevisiae: aldehyde dehydrogenase [NAD(P)+] (EC 1.2.1.5).
  Furfural + H2O + NAD+ => NADH + H+ + 2-Furoate; pH 8, 25 °C; concentration(K+) 0.2 M, concentration(NAD+) 0.001 M, Km(Furfural) 5e-06 M